Automatic matches of the figure's words to Homo sapiens gene names (unchecked): CUL1

Caption: Model for auxin response. In this model, TIR1 functions in an SCF ubiquitin ligase that targets one or more negative regulators of the auxin response pathway for ubiquitination and degradation. SCFTIR1 activity requires the RUB modification of AtCUL1 via the AXR1–ECR1 pathway. The ubiquitin–mediated degradation of the repressor(s) derepresses the response pathway resulting in the activation of the early auxin response genes (AUX/IAA genes) that may control downstream events resulting in auxin-regulated growth and development. E1, ubiquitin-activating enzyme; E2, ubiquitin-conjugating enzyme; E2R, RUB-conjugating enzyme.
Paper: Identification of an SCF ubiquitin–ligase complex required for auxin response in Arabidopsis thaliana. William M. Gray, et al. Genes Dev. 1999 Jul 1;13(13):1678-1691. PMC316846, F7
Pathway figure: Model for auxin response
